# Irr regulon

Organism: Rhizobium sp. NGR234
Source: RegPrecise 3
Regulator type: Transcription factor
Regulation mode: repressor
Size: 21 genes in 11 operons
Method: comparative genomics reconstruction; positions are relative to the first gene's start codon

Regulated operons:
- sufS2-sufB-sufC-sufD-sufS1-PF01883-sufA. Site: ACTTTAGAACCGTTCAAAACT at -140 (score 6.2). Genes: sufS2 (NGR_c15400): Cysteine desulfurase (EC 2.8.1.7); sufB (NGR_c15410): ABC transporter involved in Fe-S cluster assembly, permease protein; sufC (NGR_c15420): ABC transporter involved in Fe-S cluster assembly, ATP-binding protein; sufD (NGR_c15430): ABC transporter involved in Fe-S cluster assembly, permease protein; sufS1 (NGR_c15440): Cysteine desulfurase (EC 2.8.1.7), SufS subfamily; PF01883 (NGR_c15450): PaaD-like protein (DUF59) involved in Fe-S cluster assembly; sufA (NGR_c15460): Iron binding protein SufA for iron-sulfur cluster assembly.
- fssA. Site: ATTTTTGAATTATTCTAAAGA at -59 (score 6). Genes: fssA (NGR_c00370): putative nifU-like iron-sulphur cluster scaffold protein.
- mbfA. Site: TCTTTAGAATTATTCTAAAGA at -32 (score 6.1). Genes: mbfA (NGR_c36170): membrane-bound ferritin.
- iprA. Site: AATTTGAAAATGTTCTAAACT at -114 (score 5.4). Genes: iprA (NGR_c36600): Iron-regulated protein A precursor.
- bfd-bfr. Site: AGATTAGAACGACTCTAATAT at -62 (score 5.4). Genes: bfd (NGR_c31850): [2Fe-2S]-binding protein, bacterioferritin; bfr (NGR_c31840): Bacterioferritin.
- rirA. Site: CTTTTGGAATTGTTCCAAACT at -72 (score 5.6). Genes: rirA (NGR_c03450): Iron-responsive transcriptional regulator RirA, Rrf2 family.
- hemA. Site: GTTTTGGAATAGTTCAAAACT at -112 (score 5.7). Genes: hemA (NGR_c30700): 5-aminolevulinate synthase (EC 2.3.1.37).
- fbpA. Site: AGTTTGGAACAATTCCAAAAG at -135 (score 5.6). Genes: fbpA (NGR_c03440): Ferric iron ABC transporter, periplasmic protein.
- hmuR. Site: TGTTTCAAATTGTGCTGAAAC at -73 (score 4). Genes: hmuR (NGR_c23520): TonB-dependent haem/haemoglobin receptor.
- hemH. Site: TTTTTAGAAGGATTTGAAACT at -61 (score 5.4). Genes: hemH (NGR_c28500): Ferrochelatase, protoheme ferro-lyase (EC 4.99.1.1).
- irp6A-irp6A-irp6B-irp6C. Site: TGTTTGGAAGGGTTCTAAAAG at -86 (score 5.3). Genes: irp6A (NGR_b11200): Iron ABC transporter periplasmic protein; irp6A (NGR_b11210): Iron ABC transporter periplasmic protein; irp6B (NGR_b11220): Iron ABC transporter permease component; irp6C (NGR_b11230): Iron ABC transporter, ATP-binding protein.

Biological process: Iron homeostasis
Effector: Heme
Regulator family: FUR
Regulator locus tag: NGR_c35780
Regulog: Irr - Rhizobiales
